# transcription factor SOX9 (SOX group E)
KEGG ortholog K18435
Symbol: SOX9

[Pathways]
* cAMP signaling pathway (map04024)
* map04900 (map04900)

[Diseases]
* Campomelic dysplasia (H00442)
* 46,XX testicular disorder of sex development (H00598)
* 46,XY gonadal dysgenesis (H00607)

[Functional classification]
* KEGG Orthology (KO) > Brite Hierarchies > Protein families: genetic information processing > Transcription factors
* Transcription factors > Eukaryotic type > beta-Scaffold factors with minor groove contacts > HMG SOX

[Genes in model organisms]
* Homo sapiens (human): SOX9
* Mus musculus (house mouse): Sox9
* Rattus norvegicus (rat): Sox9
* Danio rerio (zebrafish): sox9a, sox9b

[References]
* Bowles J et al. Phylogeny of the SOX family of developmental transcription factors based on sequence and structural indicators. Dev Biol 227:239-55 (2000) PMID:11071752
